sepiapterin reductase (L-threo-7,8-dihydrobiopterin forming)
Rhea reaction RHEA:32623

Enzyme classification: EC 1.1.1.325, sepiapterin reductase (L-threo-7,8-dihydrobiopterin forming)
Equation: L-threo-tetrahydrobiopterin + 2 NADP(+) = 6-pyruvoyl-5,6,7,8-tetrahydropterin + 2 NADPH + 2 H(+)
Left side:
- L-threo-tetrahydrobiopterin [(6R)-L-threo-tetrahydrobiopterin]: CHEBI:64241; formula C9H15N5O3, charge 0; SMILES C[C@H](O)[C@@H](O)[C@H]1CNc2[nH]c(N)nc(=O)c2N1
- 2 x NADP(+) [NADP(3−)]: CHEBI:58349; formula C21H25N7O17P3, charge -3; SMILES NC(=O)c1ccc[n+]([C@@H]2O[C@H](COP(=O)([O-])OP(=O)([O-])OC[C@H]3O[C@@H](n4cnc5c(N)ncnc54)[C@H](OP(=O)([O-])[O-])[C@@H]3O)[C@@H](O)[C@H]2O)c1
Right side:
- 6-pyruvoyl-5,6,7,8-tetrahydropterin [(R)-dyspropterin]: CHEBI:136564; formula C9H11N5O3, charge 0; SMILES CC(=O)C(=O)[C@H]1CNc2nc(N)[nH]c(=O)c2N1
- 2 x NADPH [NADPH(4−)]: CHEBI:57783; formula C21H26N7O17P3, charge -4; SMILES NC(=O)C1=CN([C@@H]2O[C@H](COP(=O)([O-])OP(=O)([O-])OC[C@H]3O[C@@H](n4cnc5c(N)ncnc54)[C@H](OP(=O)([O-])[O-])[C@@H]3O)[C@@H](O)[C@H]2O)C=CC1
- 2 x H(+) [hydron]: CHEBI:15378; formula H, charge 1; SMILES [H+]
Reaction SMILES (left to right): [H][C@]1([C@H](O)[C@H](C)O)CNC2=C(N1)C(=O)N=C(N)N2.NC(=O)C1=CC=C[N+]([C@@H]2O[C@H](COP(=O)([O-])OP(=O)([O-])OC[C@H]3O[C@@H](N4C=NC5=C4N=CN=C5N)[C@H](OP(=O)([O-])[O-])[C@@H]3O)[C@@H](O)[C@H]2O)=C1.NC(=O)C1=CC=C[N+]([C@@H]2O[C@H](COP(=O)([O-])OP(=O)([O-])OC[C@H]3O[C@@H](N4C=NC5=C4N=CN=C5N)[C@H](OP(=O)([O-])[O-])[C@@H]3O)[C@@H](O)[C@H]2O)=C1>>[H][C@]1(C(=O)C(C)=O)CNC2=C(N1)C(=O)NC(N)=N2.NC(=O)C1=CN([C@@H]2O[C@H](COP(=O)([O-])OP(=O)([O-])OC[C@H]3O[C@@H](N4C=NC5=C4N=CN=C5N)[C@H](OP(=O)([O-])[O-])[C@@H]3O)[C@@H](O)[C@H]2O)C=CC1.NC(=O)C1=CN([C@@H]2O[C@H](COP(=O)([O-])OP(=O)([O-])OC[C@H]3O[C@@H](N4C=NC5=C4N=CN=C5N)[C@H](OP(=O)([O-])[O-])[C@@H]3O)[C@@H](O)[C@H]2O)C=CC1.[H+].[H+]
Status: approved, chemically balanced.
Cross-references: MetaCyc RXN-13030; KEGG R09990
Specific form of: (6R)-5,6,7,8-tetrahydrobiopterin + 2 NADP(+) = 6-pyruvoyl-5,6,7,8-tetrahydropterin + 2 NADPH + 2 H(+) (RHEA:24738)

Enzymes curated in Swiss-Prot (1 proteins, 1 organisms):
- Chlorobaculum tepidum (strain ATCC 49652 / DSM 12025 / NBRC 103806 / TLS) (Chlorobium tepidum): CT0609, Sepiapterin reductase (Q8KES3; experimental; PMID:15621425)

Literature: PMID:16510994, PMID:10333495
